Organism: Aeromonas hydrophila subsp. hydrophila (strain ATCC 7966 / DSM 30187 / BCRC 13018 / CCUG 14551 / JCM 1027 / KCTC 2358 / NCIMB 9240 / NCTC 8049)

Member: D-alanine--D-alanine ligase, gene ddl (AHA_2404), UniProt A0KKW8, EC 6.3.2.4
  2 D-alanine + ATP = D-alanyl-D-alanine + ADP + phosphate + H(+) [RHEA:11224]
  Cofactors: Mg(2+), Mn(2+)
  Location: Cytoplasm
  Evidence for the pathway: by sequence model
Member: Biosynthetic peptidoglycan transglycosylase, gene mtgA (AHA_2130), UniProt A0KK53, EC 2.4.99.28
  [GlcNAc-(1->4)-Mur2Ac(oyl-L-Ala-gamma-D-Glu-L-Lys-D-Ala-D-Ala)](n)-di-trans,octa-cis-undecaprenyl diphosphate + beta-D-GlcNAc-(1->4)-Mur2Ac(oyl-L-Ala-gamma-D-Glu-L-Lys-D-Ala-D-Ala)-di-trans,octa-cis-undecaprenyl diphosphate = [GlcNAc-(1->4)-Mur2Ac(oyl-L-Ala-gamma-D-Glu-L-Lys-D-Ala-D-Ala)](n+1)-di-trans,octa-cis-undecaprenyl diphosphate + di-trans,octa-cis-undecaprenyl diphosphate + H(+) [RHEA:23708]
  Location: Cell inner membrane; Single-pass membrane protein
  Evidence for the pathway: by sequence model
Member: UDP-N-acetylglucosamine 1-carboxyvinyltransferase, gene murA (AHA_3935), UniProt A0KQ23, EC 2.5.1.7
  phosphoenolpyruvate + UDP-N-acetyl-alpha-D-glucosamine = UDP-N-acetyl-3-O-(1-carboxyvinyl)-alpha-D-glucosamine + phosphate [RHEA:18681]
  Location: Cytoplasm
  Function: Cell wall formation. Adds enolpyruvyl to UDP-N-acetylglucosamine.
  Evidence for the pathway: by sequence model
Member: UDP-N-acetylmuramate--L-alanine ligase, gene murC (AHA_3883), UniProt A0KPX1, EC 6.3.2.8
  UDP-N-acetyl-alpha-D-muramate + L-alanine + ATP = UDP-N-acetyl-alpha-D-muramoyl-L-alanine + ADP + phosphate + H(+) [RHEA:23372]
  Location: Cytoplasm
  Evidence for the pathway: by sequence model
Member: UDP-N-acetylglucosamine--N-acetylmuramyl-(pentapeptide) pyrophosphoryl-undecaprenol N-acetylglucosamine transferase, gene murG (AHA_3884), UniProt A0KPX2, EC 2.4.1.227
  di-trans,octa-cis-undecaprenyl diphospho-N-acetyl-alpha-D-muramoyl-L-alanyl-D-glutamyl-meso-2,6-diaminopimeloyl-D-alanyl-D-alanine + UDP-N-acetyl-alpha-D-glucosamine = di-trans,octa-cis-undecaprenyl diphospho-[N-acetyl-alpha-D-glucosaminyl-(1->4)]-N-acetyl-alpha-D-muramoyl-L-alanyl-D-glutamyl-meso-2,6-diaminopimeloyl-D-alanyl-D-alanine + UDP + H(+) [RHEA:31227]
  Location: Cell inner membrane; Peripheral membrane protein; Cytoplasmic side
  Evidence for the pathway: by sequence model

Pathway: peptidoglycan biosynthesis (cell wall biogenesis) in Aeromonas hydrophila subsp. hydrophila (strain ATCC 7966 / DSM 30187 / BCRC 13018 / CCUG 14551 / JCM 1027 / KCTC 2358 / NCIMB 9240 / NCTC 8049).
